MNXR105976: Amino Acid-Polyamine-Organocation (APC)

Reaction: L-asparagine [side 1] + L-citrulline [side 2] = L-asparagine [side 2] + L-citrulline [side 1]
Mass and charge balanced. Transport between compartments.
EC numbers: 2.A.3.8.15

The same reaction in each source database:
- BiGG r2067 (Amino Acid-Polyamine-Organocation (APC)): L-Citrulline [cytosol] + L-Asparagine [extracellular] = L-Asparagine [cytosol] + L-Citrulline [extracellular]
